MNXR194996: acridone synthase

Reaction: Unknown (MNXM1104963) + 3 CO2 (MNXM13) + 4 CoA (MNXM727276) = 3 malonyl-CoA (MNXM1106093) + 3-Coumaroyl-CoA (MNXM166154)
Not balanced or not checked.
Compounds:
- Unknown (MNXM1104963; sabiorkM:7)
- CO2 (MNXM13; chebi:16526), CO2, charge 0, SMILES O=C=O
- CoA (MNXM727276; chebi:57287), C21H32N7O16P3S, charge -4, SMILES CC(C)(COP(=O)([O-])OP(=O)([O-])OC[C@H]1O[C@@H](N2C=NC3=C2N=CN=C3N)[C@H](O)[C@@H]1OP(=O)([O-])[O-])[C@@H](O)C(=O)NCCC(=O)NCCS
- malonyl-CoA (MNXM1106093; chebi:57384), C24H33N7O19P3S, charge -5, SMILES CC(C)(COP(=O)([O-])OP(=O)([O-])OC[C@H]1O[C@@H](N2C=NC3=C2N=CN=C3N)[C@H](O)[C@@H]1OP(=O)([O-])[O-])[C@@H](O)C(=O)NCCC(=O)NCCSC(=O)CC(=O)[O-]
- 3-Coumaroyl-CoA (MNXM166154; sabiorkM:28037)
EC numbers: 2.3.1.159 (acridone synthase)

The same reaction in each source database:
- SABIO-RK 15573: 3 Malonyl-CoA + 3-Coumaroyl-CoA = Unknown + 4 Coenzyme A + 3 CO2
